Text mining of the figure suggests these Homo sapiens genes: PRKCA, MAP2K2, CCND1, ARAF, PRKCB, RASSF1, PRKCG, NRAS, HRAS, KRAS, E2F3, SOS2, GRB2, E2F1, SOS1, RB1, E2F2, PLCG2, PIK3R1, PIK3R3, AKT1, EGF, PIK3R5, CASP9, TGFA, AKT3, BAD, AKT2, FOXO3

Caption: The shared network structure by non-small lung cancer pathway in KEGG and reconstructed co-expression networks using the CCA and GLASSO methods.
Paper: Canonical correlation analysis for RNA-seq co-expression networks. Shengjun Hong, et al. Nucleic Acids Res. 2013 Apr;41(8):e95-e95. PMC3632131, Figure 1
Pathway figure: Shared network structure by non-small lung cancer pathway in KEGG and reconstructed co-expression networks using the CCA and GLASSO methods
